# Oxotremorine
Type: chemical
Organism: Homo sapiens
Identifier: CHEBI:7851

Targets:
- Oxotremorine (chemical) up-regulates the activity of CHRM1 by chemical activation. PMID 9224827
- Oxotremorine (chemical) up-regulates the activity of CHRM2 by chemical activation. PMID 9224827
- Oxotremorine (chemical) up-regulates the activity of CHRM3 by chemical activation. PMID 9224827
- Oxotremorine (chemical) up-regulates the activity of CHRM4 by chemical activation. PMID 9224827